Complex: PlexinA1-NRP1 complex
Species: Homo sapiens
Database: CORUM
Functions: nervous system development; signaling; neuron projection development
Cell line: HEK 293T cells
Purification: anti tag coimmunoprecipitation
Reference: PMID 10520994

Subunits (2):
- NRP1 (neuropilin 1): Neuropilin-1
- PLXNA1 (plexin A1): Plexin-A1
